PdhR regulon
Escherichia coli str. K-12 substr. MG1655, RegPrecise 3

Biological process: Pyruvate metabolism
Effector: Pyruvate
Regulator family: GntR/Others
Regulator locus tag: b0113
Regulog: PdhR - Enterobacteriales
Regulator type: Transcription factor
Regulation mode: repressor
Size: 17 genes in 6 operons
Method: comparative genomics reconstruction; positions are relative to the first gene's start codon

Regulated operons:
- glcD-glcE-glcF-glcG-glcB. Sites: TGCACAGGTAGGACCAATTTT at -238 (score 4); AAAAATGGTCTGACCGGTAGC at -121 (score 3.9). Genes: glcD (b2979): Glycolate dehydrogenase (EC 1.1.99.14), subunit GlcD; glcE (b4468): Glycolate dehydrogenase (EC 1.1.99.14), FAD-binding subunit GlcE; glcF (b4467): Glycolate dehydrogenase (EC 1.1.99.14), iron-sulfur subunit GlcF; glcG (b2977): Hypothetical protein GlcG in glycolate utilization operon; glcB (b2976): Malate synthase G (EC 2.3.3.9).
- hemL. Site: CTTATTGGTCATACAAATAAG at -214 (score 3.7). Genes: hemL (b0154): Glutamate-1-semialdehyde aminotransferase (EC 5.4.3.8).
- yfiD. Site: AACAATGGTTTTACCAATTGG at -68 (score 5.7). Genes: yfiD (b2579): stress-induced alternate pyruvate formate-lyase subunit.
- ndh. Site: AATTTTGGTATGACCAATGCA at -138 (score 6.4). Genes: ndh (b1109): NADH dehydrogenase.
- cyoA-cyoB-cyoC-cyoD-cyoE. Site: CACATTGGTTATACCAATTGC at -230 (score 5.7). Genes: cyoA (b0432): cytochrome o ubiquinol oxidase subunit II; cyoB (b0431): cytochrome o ubiquinol oxidase subunit I; cyoC (b0430): cytochrome o ubiquinol oxidase subunit III; cyoD (b0429): cytochrome o ubiquinol oxidase subunit IV; cyoE (b0428): protoheme IX farnesyltransferase.
- pdhR-aceE-aceF-lpdA. Site: GAAATTGGTAAGACCAATTGA at -50 (score 6.7). Genes: pdhR (b0113): Transcriptional repressor for pyruvate dehydrogenase complex, GntR family; aceE (b0114): Pyruvate dehydrogenase E1 component (EC 1.2.4.1); aceF (b0115): Dihydrolipoamide acetyltransferase component of pyruvate dehydrogenase complex (EC 2.3.1.12); lpdA (b0116): Dihydrolipoamide dehydrogenase of pyruvate dehydrogenase complex (EC 1.8.1.4) @ Dihydrolipoamide dehydrogenase (EC 1.8.1.4).
